One subsystem of Szappanos2011_GeneticInteractionNetwork_YeastMetabolism (BioModels MODEL1107190000), a genome-scale metabolic model of Saccharomyces cerevisiae: 13 reactions and 22 genes.

- Citrate <-> Isocitrate in the cytosol. aconitase (EC 4.2.1.3), encoded by ACO1 [YLR304C].
- Isocitrate + NADP+ -> 2 Oxoglutarate + CO2 + Nicotinamide adenine dinucleotide phosphate reduced in the cytosol. isocitrate dehydrogenase NADP (EC 1.1.1.42), encoded by IDP2 [YLR174W].
- Acetyl CoA + H2O + Oxaloacetate -> Citrate + CoA + H in the mitochondria. citrate synthase (EC 2.3.3.1, 2.3.3.16, 2.3.3.3), encoded by CIT1 [YNR001C] or CIT3 [YPR001W].
- Citrate <-> Isocitrate in the mitochondria. Aconitate hydratase (EC 4.2.1.3), encoded by ACO1 [YLR304C] or ACO2 [YJL200C].
- Isocitrate + NAD+ -> 2 Oxoglutarate + CO2 + Nicotinamide adenine dinucleotide reduced in the mitochondria. Isocitrate dehydrogenase NAD (EC 1.1.1.41), encoded by IDH1 [YNL037C] and IDH2 [YOR136W].
- 2 Oxoglutarate + H + Lipoamide <-> CO2 + S Succinyldihydrolipoamide in the mitochondria. oxoglutarate dehydrogenase lipoamide (EC 1.2.4.2), encoded by KGD1 [YIL125W] and KGD2 [YDR148C] and LPD1 [YFL018C].
- CoA + S Succinyldihydrolipoamide -> Dihydrolipoamide + Succinyl CoA in the mitochondria. oxoglutarate dehydrogenase dihydrolipoamide S succinyltransferase (EC 2.3.1.61), encoded by KGD1 [YIL125W] and KGD2 [YDR148C] and LPD1 [YFL018C].
- ATP + CoA + Succinate <-> ADP + Phosphate + Succinyl CoA in the mitochondria. Succinate CoA ligase ADP forming (EC 6.2.1.5), encoded by LSC2 [YGR244C] and LSC1 [YOR142W].
- Isocitrate + NADP+ -> 2 Oxoglutarate + CO2 + Nicotinamide adenine dinucleotide phosphate reduced in the mitochondria. Isocitrate dehydrogenase NADP (EC 1.1.1.42), encoded by IDP1 [YDL066W].
- Acetyl CoA + H2O + Oxaloacetate -> Citrate + CoA + H in the peroxisome. citrate synthase (EC 2.3.3.1, 2.3.3.16, 2.3.3.3), encoded by CIT2 [YCR005C].
- Isocitrate + NADP+ -> 2 Oxoglutarate + CO2 + Nicotinamide adenine dinucleotide phosphate reduced in the peroxisome. Isocitrate dehydrogenase NADP (EC 1.1.1.42), encoded by IDP3 [YNL009W].
- ATP + CoA + Itaconate <-> ADP + Itaconyl CoA + Phosphate in the mitochondria. Itaconate CoA ligase ADP forming mitochondrial (EC 6.2.1.5), encoded by LSC2 [YGR244C] and LSC1 [YOR142W].
- Ubiquinone 6 + Succinate <-> Fumarate + Ubiquinol 6 in the mitochondria. succinate dehydrogenase ubiquinone 6 mitochondrial (EC 1.3.5.1), encoded by (SDH4 [YDR178W] and SDH3 [YKL141W] and SDH1 [YKL148C] and SDH2 [YLL041C]) or (SDH3 [YKL141W] and SDH1 [YKL148C] and SDH2 [YLL041C] and SHH4 [YLR164W]) or (SDH4 [YDR178W] and SDH1 [YKL148C] and SDH2 [YLL041C] and SHH3 [YMR118C]) or (SDH4 [YDR178W] and SDH9 [YJL045W] and SDH3 [YKL141W] and SDH2 [YLL041C]).

Subsystem: Citric Acid Cycle